Relations of Homo sapiens NDUFA2 in Comparative Toxicogenomics Database, through Pathway Commons
Pathway Commons computed the links between genes from records about chemicals. Many just mean that two genes share a chemical or a treatment in the cited papers.

NDUFA2 controls expression of ATG7 [PMID 29078374].
NDUFA2 has its expression controlled by NOG [PMID 27188386]; PON1 [PMID 21673326].
NDUFA2 has its state changed by AQP7 [PMID 11972053, 32406909]; AQP9 [PMID 11972053, 19341753, 32406909]; AS3MT [PMID 28537708, 32406909]; CTSL [PMID 23968587, 32406909]; GSTO1 [PMID 16930657, 32406909]; PNP [PMID 12928150, 19248796, 32406909]; SLCO1B1 [PMID 16479312, 32406909].
NDUFA2 is affected by 1-chloro-2,4-dinitrobenzene; 1-nitropyrene [PMID 29078374]; 17beta-estradiol [PMID 23019147]; 3-methyladenine [PMID 29078374]; 5-methyl-4-oxido-2-pyrazin-4-iumcarboxylic acid [PMID 25352640]; CGP 52608 [PMID 28238834]; CH-223191 [PMID 28655636]; Delta(9)-tetrahydrocannabinol [PMID 18163980]; Lactic Acid [PMID 30851411]; aristolochic acid A [PMID 33212167]; arsenite(3-) [PMID 32406909]; bisphenol A [PMID 20678512, 21786754, 25181051, 28159858, 30903817, 33221593]; chloropicrin [PMID 26352163]; cobalt dichloride [PMID 19376846, 24386269]; copper(II) sulfate [PMID 19549813]; cyclosporin A [PMID 20106945, 25562108]; dicrotophos [PMID 28302478]; disodium selenite [PMID 18175754]; dorsomorphin [PMID 27188386]; doxorubicin [PMID 29385562, 29803840]; ivermectin [PMID 32959892]; ochratoxin A [PMID 34481902]; paracetamol [PMID 25704631, 31059760]; perfluorononanoic acid [PMID 32588087]; perfluorooctanoic acid [PMID 26879310].
NDUFA2 is affected by phenethyl isothiocyanate; raloxifene hydrochloride [PMID 14699072]; sodium arsenite [PMID 28595984, 29361514, 34032870]; sunitinib [PMID 31533062]; taurine [PMID 29078374]; trichostatin A [PMID 28542535]; valproic acid [PMID 27188386].
NDUFA2 is in a complex with G3BP1; RORA.